A compound

## Properties
* Formula: C30H47O10
* Exact mass: 567.3169
* Mol weight: 567.69

## Classification
* Lipids > ST  Sterol lipids > ST05 Steroid conjugates > ST0501 Glucuronides

This compound is 6alpha-Glucuronosylhyodeoxycholate.
KEGG compound C11246

## Cross-references
* PubChem: 13424
* ChEBI: 137822
* LIPIDMAPS: LMST05010016
* NIKKAJI: J960.895H
